YBR013C (SGD:S000000217)
GO-CAM causal activity model. Organism: Saccharomyces cerevisiae S288C.

Annotated activities:
- YBR013C acts causally upstream of or within protein secretion [PMID 42662007]
- YBR013C has no recorded molecular function [GO_REF:0000015]
Other statements:
- YBR013C (located in endoplasmic reticulum) [PMID 26928762]